A lipid-related gene of Danio rerio (LIPID MAPS Proteome Database).

GO component: membrane (IEA)
Domains: Cupredoxin; Ephrin; Ephrin_CS

This is efna5b, ephrin-A5b (Danio rerio).